LIAS: innate immunity interactions
Curated in InnateDB. Organism: Homo sapiens.

LIAS interacts with CREB1 (physical association; LIAS dna). chromatin immunoprecipitation array, lymphocyte, chronic myeloid leukemia cell line, PMID 18160048
LIAS interacts with LYL1 (physical association; LIAS dna). chromatin immunoprecipitation array, lymphocyte, chronic myeloid leukemia cell line, PMID 18160048